CDP-diacylglycerol biosynthesis IV

Organism: Arabidopsis thaliana
Source: AraCyc PMN 17

Steps:
1. sn-glycerol 3-phosphate + an oleoyl-[acp] => a soluble [acyl-carrier protein] + 1-oleoyl-sn-glycerol 3-phosphate (EC 2.3.1.15; RXNQT-4391)
   enzyme: glycerol-3-phosphate O-oleoyltransferase, encoded by ATS1 (AT1G32200); located in chloroplast stroma
2. 1-oleoyl-sn-glycerol 3-phosphate + a palmitoyl-[acp] => a soluble [acyl-carrier protein] + 1-18:1-2-16:0-phosphatidate (EC 2.3.1.51; RXNQT-4388)
   enzyme: oleoyl-lysophosphatidate acyltransferase, encoded by ATS2 (AT4G30580)
3. CTP + 1-18:1-2-16:0-phosphatidate + H+ => CDP-1-18:1(9Z)-2-16:0-glycerol + pyrophosphate (EC 2.7.7.41; RXNQT-4389)
   enzyme: 1-oleoyl-2-palmitoyl-l phosphatidate cytidylyltransferase, encoded by CDS4 (AT2G45150); located in plastid membrane, plastid
   enzyme: 1-oleoyl-2-palmitoyl-phosphatidate cytidylyltransferase, encoded by CDS5 (AT3G60620); located in plastid membrane, plastid
4. CDP-1-18:1(9Z)-2-16:0-glycerol + sn-glycerol 3-phosphate => CMP + H+ + phosphatidylglycerolphosphate (1-oleoyl, 2-palmitoyl) (EC 2.7.8.5; RXNQT-4392)
   no enzyme is linked to this step in the database

Genes (6): ATS1, ATS2, CDS4, CDS5, AT3G47630, PGP1

Identifier: PWYQT-4482
Pathway class: Pathways
References: PMID 22303259
